References for The Artificial Nuclear Pore Complex FG-NUP (FG-NUP) Family (TC 1.D.185)

Fragasso, A., H.W. de Vries, J. Andersson, E.O. van der Sluis, E. van der Giessen, A. Dahlin, P.R. Onck, and C. Dekker. (2021). A designer FG-Nup that reconstitutes the selective transport barrier of the nuclear pore complex. Nat Commun 12: 2010.